UNC5
Type: protein family
Organism: Homo sapiens
Identifier: SIGNOR-PF98
Members: UNC5C, UNC5D, UNC5A, UNC5B

Curated causal relations that act on it:
NTN1 (Netrin-1) up-regulates the activity of UNC5 (protein family) by binding.
  Evidence (PMID 25881791; Homo sapiens, nervous system): In the presence of netrin-1, UNC5 co-immuno-precipitates with DCC, suggesting the formation of a ternary complex of netrin-1 with ecto-domains of DCC and UNC5. DCC binding to netrin-1 alone leads to axon attraction. Importantly, DCC has the ability to switch the netrin-1-mediated responses from attraction to repulsion when another receptor UNC5 co-exists. DCC binding to netrin-1 alone leads to axon attraction. Importantly, DCC has the ability to switch the netrin-1-mediated responses from attraction to repulsion when another receptor UNC5 co-exists.

NTN3 (Netrin-3) up-regulates the activity of UNC5 (protein family) by binding.
  Evidence (PMID 25881791; Homo sapiens, nervous system): In the presence of netrin-1, UNC5 co-immuno-precipitates with DCC, suggesting the formation of a ternary complex of netrin-1 with ecto-domains of DCC and UNC5. DCC binding to netrin-1 alone leads to axon attraction. Importantly, DCC has the ability to switch the netrin-1-mediated responses from attraction to repulsion when another receptor UNC5 co-exists. DCC binding to netrin-1 alone leads to axon attraction. Importantly, DCC has the ability to switch the netrin-1-mediated responses from attraction to repulsion when another receptor UNC5 co-exists.

NTN4 (Netrin-4) up-regulates the activity of UNC5 (protein family) by binding.
  Evidence (PMID 25881791; Homo sapiens, nervous system): In the presence of netrin-1, UNC5 co-immuno-precipitates with DCC, suggesting the formation of a ternary complex of netrin-1 with ecto-domains of DCC and UNC5. DCC binding to netrin-1 alone leads to axon attraction. Importantly, DCC has the ability to switch the netrin-1-mediated responses from attraction to repulsion when another receptor UNC5 co-exists. DCC binding to netrin-1 alone leads to axon attraction. Importantly, DCC has the ability to switch the netrin-1-mediated responses from attraction to repulsion when another receptor UNC5 co-exists.

Netrin (protein family: NTN3, NTN1, NTN4) up-regulates the activity of UNC5 (protein family) by binding.
  Evidence (PMID 25881791; Homo sapiens): In the presence of netrin-1, UNC5 co-immuno-precipitates with DCC, suggesting the formation of a ternary complex of netrin-1 with ecto-domains of DCC and UNC5. DCC binding to netrin-1 alone leads to axon attraction. Importantly, DCC has the ability to switch the netrin-1-mediated responses from attraction to repulsion when another receptor UNC5 co-exists. DCC binding to netrin-1 alone leads to axon attraction. Importantly, DCC has the ability to switch the netrin-1-mediated responses from attraction to repulsion when another receptor UNC5 co-exists.